MNXR131758: dipeptidyl-peptidase IV

Reaction: Lysyl-proline (MNXM1371379) + 4-Methoxy-2-naphthylamine (MNXM164306) = Lys-Pro-4-methoxy-2-naphthylamide (MNXM168270) + H2O (WATER)
Not balanced or not checked.
EC numbers: 3.4.14.5 (dipeptidyl-peptidase IV)

The same reaction in each source database:
- SABIO-RK 13109: H2O + Lys-Pro-4-methoxy-2-naphthylamide = Lys-Pro + 4-Methoxy-2-naphthylamine
